iWFL_1372: Murein Recycling
Organism: Escherichia coli W
38 reactions and 29 genes.

1. D-alanine-D-alanine dipeptidase, EC 3.4.13.22
   D-Alanyl-D-alanine + H2O => 2 D-Alanine  (cytosol)
   Genes: ddpX [ECW_m1616]
   Rhea 20662, 20664; KEGG R07651; MetaNetX MNXR95675

2. Murein D,D-endopeptidase (murein3px4p) (periplasm)
   H2O + Two disacharide linked murein units, tripeptide crosslinked tetrapeptide (A2pm->D-ala) (middle of chain) => Two linked disacharide tetrapeptide and tripeptide murein units (uncrosslinked, middle of chain)  (periplasm)
   Genes: dacB [ECW_m3454] or mepA [ECW_m2517] or pbpG [ECW_m2336]
   MetaNetX MNXR101435

3. Murein lytic transglycosylase (murein4p3p) (periplasm)
   Two linked disacharide tetrapeptide and tripeptide murein units (uncrosslinked, middle of chain) => N-Acetyl-D-glucosamine(anhydrous)N-Acetylmuramyl-tripeptide + N-Acetyl-D-glucosamine(anhydrous)N-Acetylmuramyl-tetrapeptide  (periplasm)
   Genes: emtA [ECW_m1279] or mltF [ECW_m2786] or mltC [ECW_m3221] or slt [ECW_m4754] or mltA [ECW_m3024] or mltB [ECW_m2900]
   MetaNetX MNXR143246

4. N-Acetyl-D-glucosamine(anhydrous)N-Acetylmuramyl-tripeptide amidase (periplasm)
   N-Acetyl-D-glucosamine(anhydrous)N-Acetylmuramyl-tripeptide + H2O => L-alanine-D-glutamate-meso-2,6-diaminoheptanedioate + N-Acetyl-D-glucosamine(anhydrous)N-Acetylmuramic acid  (periplasm)
   Genes: amiA [ECW_m2663] or amiC [ECW_m3059] or amiB [ECW_m4531]
   MetaNetX MNXR95543

5. Tripeptide (LalaDgluMdap) transport via ABC system (periplasm)
   L-alanine-D-glutamate-meso-2,6-diaminoheptanedioate [periplasm] + ATP [cytosol] + H2O [cytosol] => L-alanine-D-glutamate-meso-2,6-diaminoheptanedioate [cytosol] + ADP [cytosol] + H+ [cytosol] + Phosphate [cytosol]
   Genes: mppA [ECW_m1427] and oppB [ECW_m1336] and oppC [ECW_m1337] and oppD [ECW_m1338] and oppF [ECW_m1339]
   MetaNetX MNXR94970

6. L-alanyl-gamma-D-glutamyl-meso-diaminopimelate hydrolase
   L-alanine-D-glutamate-meso-2,6-diaminoheptanedioate + H2O => Meso-2,6-Diaminoheptanedioate + L-alanine-D-glutamate  (cytosol)
   Genes: mpaA [ECW_m1422]
   MetaNetX MNXR101002

7. L-alanyl-gamma-glutamate epimerase, EC 5.1.1.20
   L-alanine-D-glutamate <=> L-alanine-L-glutamate  (cytosol)
   Genes: ycjG [ECW_m1421]
   Rhea 28394, 28395; KEGG R10938; MetaNetX MNXR95690

8. L-alanyl-gamma-L-glutamate peptidase, EC 3.4.13.18
   L-alanine-L-glutamate + H2O => L-Alanine + L-Glutamate  (cytosol)
   Genes: pepD [ECW_m0351]
   Rhea 29336, 29337; MetaNetX MNXR101011

9. UDP-N-acetylmuramate:L-alanyl-gamma-D-glutamyl-meso-diaminopimelate ligase
   L-alanine-D-glutamate-meso-2,6-diaminoheptanedioate + ATP + UDP-N-acetylmuramate => ADP + H+ + Phosphate + UDP-N-acetylmuramoyl-L-alanyl-D-gamma-glutamyl-meso-2,6-diaminopimelate  (cytosol)
   Genes: mpl [ECW_m4594]
   MetaNetX MNXR143440

10. GlcNAc-anhMurNAc transport in via proton symport (periplasm)
   N-Acetyl-D-glucosamine(anhydrous)N-Acetylmuramic acid [periplasm] + H+ [periplasm] => N-Acetyl-D-glucosamine(anhydrous)N-Acetylmuramic acid [cytosol] + H+ [cytosol]
   Genes: ampG [ECW_m0505]
   MetaNetX MNXR95555

11. N-Acetyl-D-glucosamine(anhydrous)N-Acetylmuramyl beta -1,4-N-acetylglucosaminidase
   N-Acetyl-D-glucosamine(anhydrous)N-Acetylmuramic acid + H2O => N-Acetyl-D-glucosamine + 1,6-anhydrous-N-Acetylmuramate  (cytosol)
   Genes: nagZ [ECW_m1215]
   MetaNetX MNXR95550

12. N-acetylglucosamine kinase, EC 2.7.1.59
   N-Acetyl-D-glucosamine + ATP => N-Acetyl-D-glucosamine 6-phosphate + ADP + H+  (cytosol)
   Genes: nagK [ECW_m1227]
   Rhea 17420, 17418; KEGG R01201; MetaNetX MNXR95249

13. 1,6-anhydrous-N-Acetylmuramate kinase
   1,6-anhydrous-N-Acetylmuramate + ATP + H2O => N-acetylmuramate 6-phosphate + ADP + H+  (cytosol)
   Genes: anmK [ECW_m1808]
   MetaNetX MNXR95840

14. GlcNAc-anhMurNAc tripeptide transport in via proton symport (periplasm)
   N-Acetyl-D-glucosamine(anhydrous)N-Acetylmuramyl-tripeptide [periplasm] + H+ [periplasm] => N-Acetyl-D-glucosamine(anhydrous)N-Acetylmuramyl-tripeptide [cytosol] + H+ [cytosol]
   Genes: ampG [ECW_m0505]
   MetaNetX MNXR95545

15. N-Acetyl-D-glucosamine(anhydrous)N-Acetylmuramyl-tripeptide amidase
   N-Acetyl-D-glucosamine(anhydrous)N-Acetylmuramyl-tripeptide + H2O => L-alanine-D-glutamate-meso-2,6-diaminoheptanedioate + N-Acetyl-D-glucosamine(anhydrous)N-Acetylmuramic acid  (cytosol)
   Genes: ampD [ECW_m0107]
   MetaNetX MNXR95543

16. N-Acetyl-D-glucosamine(anhydrous)N-Acetylmuramyl-tripeptide beta -1,4-N-acetylglucosaminidase
   N-Acetyl-D-glucosamine(anhydrous)N-Acetylmuramyl-tripeptide + H2O => N-Acetyl-D-glucosamine + 1,6-anhydrous-N-Acetylmuramyl-tripeptide  (cytosol)
   Genes: nagZ [ECW_m1215]
   MetaNetX MNXR95544

17. Anhydrous-N-Acetylmuramyl-tripeptide amidase
   1,6-anhydrous-N-Acetylmuramyl-tripeptide + H2O => L-alanine-D-glutamate-meso-2,6-diaminoheptanedioate + 1,6-anhydrous-N-Acetylmuramate  (cytosol)
   Genes: ampD [ECW_m0107]
   MetaNetX MNXR95792

18. N-Acetyl-D-glucosamine(anhydrous)N-Acetylmuramyl-tetrapeptide amidase (periplasm)
   N-Acetyl-D-glucosamine(anhydrous)N-Acetylmuramyl-tetrapeptide + H2O => L-alanine-D-glutamate-meso-2,6-diaminoheptanedioate-D-alanine + N-Acetyl-D-glucosamine(anhydrous)N-Acetylmuramic acid  (periplasm)
   Genes: amiA [ECW_m2663] or amiC [ECW_m3059] or amiB [ECW_m4531]
   MetaNetX MNXR95546

19. Tetrapeptide L,D-carboxypeptidase (periplasm)
   L-alanine-D-glutamate-meso-2,6-diaminoheptanedioate-D-alanine + H2O => L-alanine-D-glutamate-meso-2,6-diaminoheptanedioate + D-Alanine  (periplasm)
   MetaNetX MNXR95049

20. Tetrapeptide (LalaDgluMdapDala) transport via ABC system (periplasm)
   L-alanine-D-glutamate-meso-2,6-diaminoheptanedioate-D-alanine [periplasm] + ATP [cytosol] + H2O [cytosol] => L-alanine-D-glutamate-meso-2,6-diaminoheptanedioate-D-alanine [cytosol] + ADP [cytosol] + H+ [cytosol] + Phosphate [cytosol]
   Genes: oppA [ECW_m1335] and oppB [ECW_m1336] and oppC [ECW_m1337] and oppD [ECW_m1338] and oppF [ECW_m1339]
   MetaNetX MNXR95050

21. Tetrapeptide L,D-carboxypeptidase
   L-alanine-D-glutamate-meso-2,6-diaminoheptanedioate-D-alanine + H2O => L-alanine-D-glutamate-meso-2,6-diaminoheptanedioate + D-Alanine  (cytosol)
   Genes: ldcA [ECW_m1278]
   MetaNetX MNXR95049

22. UDP-N-acetylmuramate:L-alanyl-gamma-D-glutamyl-meso-diaminopimelate-D-alanine ligase
   L-alanine-D-glutamate-meso-2,6-diaminoheptanedioate-D-alanine + ATP + UDP-N-acetylmuramate => ADP + H+ + Phosphate + UDP-N-acetylmuramoyl-L-alanyl-D-gamma-glutamyl-meso-2,6-diaminopimelate-D-alanine  (cytosol)
   Genes: mpl [ECW_m4594]
   MetaNetX MNXR143441

23. UDP-N-acetylmuramoyl-L-alanyl-D-gamma-glutamyl-meso-2,6-diaminopimelate-D-alanine L,D-carboxypeptidase
   H2O + UDP-N-acetylmuramoyl-L-alanyl-D-gamma-glutamyl-meso-2,6-diaminopimelate-D-alanine => D-Alanine + UDP-N-acetylmuramoyl-L-alanyl-D-gamma-glutamyl-meso-2,6-diaminopimelate  (cytosol)
   Genes: ldcA [ECW_m1278]
   MetaNetX MNXR105116

24. N-Acetyl-D-glucosamine(anhydrous)N-Acetylmuramyl-tetrapeptide L,D-carboxypeptidase (periplasmic)
   N-Acetyl-D-glucosamine(anhydrous)N-Acetylmuramyl-tetrapeptide + H2O => D-Alanine + N-Acetyl-D-glucosamine(anhydrous)N-Acetylmuramyl-tripeptide  (periplasm)
   MetaNetX MNXR95547

25. GlcNAc-anhMurNAc tetrapeptide transport in via proton symport (periplasm)
   N-Acetyl-D-glucosamine(anhydrous)N-Acetylmuramyl-tetrapeptide [periplasm] + H+ [periplasm] => N-Acetyl-D-glucosamine(anhydrous)N-Acetylmuramyl-tetrapeptide [cytosol] + H+ [cytosol]
   Genes: ampG [ECW_m0505]
   MetaNetX MNXR95549

26. N-Acetyl-D-glucosamine(anhydrous)N-Acetylmuramyl-tetrapeptide amidase
   N-Acetyl-D-glucosamine(anhydrous)N-Acetylmuramyl-tetrapeptide + H2O => L-alanine-D-glutamate-meso-2,6-diaminoheptanedioate-D-alanine + N-Acetyl-D-glucosamine(anhydrous)N-Acetylmuramic acid  (cytosol)
   Genes: ampD [ECW_m0107]
   MetaNetX MNXR95546

27. N-Acetyl-D-glucosamine(anhydrous)N-Acetylmuramyl-tetrapeptide L,D-carboxypeptidase
   N-Acetyl-D-glucosamine(anhydrous)N-Acetylmuramyl-tetrapeptide + H2O => D-Alanine + N-Acetyl-D-glucosamine(anhydrous)N-Acetylmuramyl-tripeptide  (cytosol)
   Genes: ldcA [ECW_m1278]
   MetaNetX MNXR95547

28. N-Acetyl-D-glucosamine(anhydrous)N-Acetylmuramyl-tetrapeptide beta -1,4-N-acetylglucosaminidase
   N-Acetyl-D-glucosamine(anhydrous)N-Acetylmuramyl-tetrapeptide + H2O => N-Acetyl-D-glucosamine + 1,6-anhydrous-N-Acetylmuramyl-tetrapeptide  (cytosol)
   Genes: nagZ [ECW_m1215]
   MetaNetX MNXR95548

29. Anhydrous-N-Acetylmuramyl-tetrapeptide amidase
   1,6-anhydrous-N-Acetylmuramyl-tetrapeptide + H2O => L-alanine-D-glutamate-meso-2,6-diaminoheptanedioate-D-alanine + 1,6-anhydrous-N-Acetylmuramate  (cytosol)
   Genes: ampD [ECW_m0107]
   MetaNetX MNXR95793

30. Anhydrous-N-Acetylmuramyl-tetrapeptide L,D-carboxypeptidase
   1,6-anhydrous-N-Acetylmuramyl-tetrapeptide + H2O => D-Alanine + 1,6-anhydrous-N-Acetylmuramyl-tripeptide  (cytosol)
   Genes: ldcA [ECW_m1278]
   MetaNetX MNXR95794

31. Murein D,D-endopeptidase (murein5px4p) (periplasm)
   H2O + Two disacharide linked murein units, pentapeptide crosslinked tetrapeptide (A2pm->D-ala) (middle of chain) => Two linked disacharide pentapeptide and tetrapeptide murein units (uncrosslinked, middle of chain)  (periplasm)
   Genes: dacB [ECW_m3454] or mepA [ECW_m2517] or pbpG [ECW_m2336]
   MetaNetX MNXR101436

32. Murein D,D-endopeptidase (murein4px4px4p) (periplasm)
   H2O + Three disacharide linked murein units (tetrapeptide crosslinked tetrapeptide (A2pm->D-ala) & tetrapeptide corsslinked tetrapeptide (A2pm->D-ala)) (middle of chain) => Three disacharide linked murein units (tetrapeptide crosslinked tetrapeptide (A2pm->D-ala), one uncrosslinked tetrapaptide) (middle of chain)  (periplasm)
   Genes: dacB [ECW_m3454] or mepA [ECW_m2517] or pbpG [ECW_m2336]
   MetaNetX MNXR143211

33. Murein lytic transglycosylase (murein4px4p4p) (periplasm)
   Three disacharide linked murein units (tetrapeptide crosslinked tetrapeptide (A2pm->D-ala), one uncrosslinked tetrapaptide) (middle of chain) => N-Acetyl-D-glucosamine(anhydrous)N-Acetylmuramyl-tetrapeptide + Two disacharide linked murein units, tetrapeptide corsslinked tetrapeptide (A2pm->D-ala) (middle of chain)  (periplasm)
   Genes: mltB [ECW_m2900] or emtA [ECW_m1279] or mltC [ECW_m3221] or mltF [ECW_m2786] or slt [ECW_m4754] or mltA [ECW_m3024]
   MetaNetX MNXR143248

34. Murein D,D-endopeptidase (murein4px4p) (periplasm)
   H2O + Two disacharide linked murein units, tetrapeptide corsslinked tetrapeptide (A2pm->D-ala) (middle of chain) => Two linked disacharide tetrapeptide murein units (uncrosslinked, middle of chain)  (periplasm)
   Genes: dacB [ECW_m3454] or mepA [ECW_m2517] or pbpG [ECW_m2336]
   MetaNetX MNXR143210

35. Murein lytic transglycosylase (murein4p4p) (periplasm)
   Two linked disacharide tetrapeptide murein units (uncrosslinked, middle of chain) => 2 N-Acetyl-D-glucosamine(anhydrous)N-Acetylmuramyl-tetrapeptide  (periplasm)
   Genes: mltF [ECW_m2786] or mltC [ECW_m3221] or slt [ECW_m4754] or mltA [ECW_m3024] or mltB [ECW_m2900] or emtA [ECW_m1279]
   MetaNetX MNXR143245

36. Murein L,D-endopeptidase (murein3px3p) (periplasm)
   H2O + Two disacharide linked murein units, tripeptide crosslinked tripeptide (A2pm->A2pm) (middle of chain) => Two linked disacharide tripeptide murein units (uncrosslinked, middle of chain)  (periplasm)
   MetaNetX MNXR143242

37. Murein lytic transglycosylase (murein3p3p) (periplasm)
   Two linked disacharide tripeptide murein units (uncrosslinked, middle of chain) => 2 N-Acetyl-D-glucosamine(anhydrous)N-Acetylmuramyl-tripeptide  (periplasm)
   Genes: emtA [ECW_m1279] or mltC [ECW_m3221] or mltF [ECW_m2786] or slt [ECW_m4754] or mltA [ECW_m3024] or mltB [ECW_m2900]
   MetaNetX MNXR143247

38. Murein L,D-endopeptidase (murein5px3p) (periplasm)
   H2O + Two disacharide linked murein units, pentapeptide corsslinked tripeptide (A2pm->A2pm) (middle of chain) => Two linked disacharide pentapeptide and tripeptide murein units (uncrosslinked, middle of chain)  (periplasm)
   MetaNetX MNXR143243

Genes: mppA, oppB, oppC, oppD, oppF, nagK, ldcA, oppA, ampD, amiA, amiC, amiB, nagZ, ampG, ddpX, ycjG, anmK, mpaA, pepD, dacB, mepA, pbpG, mltF, mltC, slt, mltA, mltB, emtA, mpl